NDUFB11: pathway-derived functional interactions
Reactome functional interaction network. Organism: Homo sapiens.

NDUFB11 is acted on by [activation] COQ10A, COQ10B, DMAC1, DMAC2, LYRM2, NDUFAF8, PYURF.
NDUFB11 is functionally linked, without direction, to [same complex, shared input] ACAD9, COA1, ECSIT, MT-ND1, MT-ND2, MT-ND3, MT-ND4, MT-ND5, MT-ND6, NDUFA12, NDUFA9, NDUFAF1, NDUFAF2, NDUFAF3, NDUFAF4, NDUFAF5, NDUFAF6, NDUFAF7, NDUFB6, NDUFS1, NDUFS2, NDUFS3, NDUFS4, NDUFS5, NDUFS6, NDUFS7, NDUFS8, NDUFV1, NDUFV2, NDUFV3, TIMMDC1, TMEM126B, TMEM186.
NDUFB11 is functionally linked, without direction, to [same complex] NDUFA1, NDUFA10, NDUFA11, NDUFA13, NDUFA2, NDUFA3, NDUFA5, NDUFA6, NDUFA7, NDUFA8, NDUFAB1, NDUFB1, NDUFB10, NDUFB2, NDUFB3, NDUFB4, NDUFB5, NDUFB7, NDUFB8, NDUFB9, NDUFC1, NDUFC2.